MNXR206452: reaction in the MetaNetX namespace

Reaction: CMP (MNXM1103302) + phosphatidylserine (didodecanoyl, n-C12:0) (MNXM1564080) = CDP-1,2-didodecanoylglycerol (MNXM4507) + L-serine (MNXM737787)
Not balanced or not checked.
Compounds:
- CMP (MNXM1103302; chebi:60377), C9H12N3O8P, charge -2, SMILES NC1=NC(=O)N([C@@H]2O[C@H](COP(=O)([O-])[O-])[C@@H](O)[C@H]2O)C=C1
- phosphatidylserine (didodecanoyl, n-C12:0) (MNXM1564080; vmhM:ps120), C8H12NO10P*2, charge 0, SMILES [*]C(=O)OCC(COP(=O)(O)OC[C@H](N)C(=O)O)OC([*])=O
- CDP-1,2-didodecanoylglycerol (MNXM4507; biggM:cdpdddecg), C36H63N3O15P2, charge -2, SMILES CCCCCCCCCCCC(=O)OCC(COP(=O)([O-])OP(=O)([O-])OCC1OC(N2C=CC(N)=NC2=O)C(O)C1O)OC(=O)CCCCCCCCCCC
- L-serine (MNXM737787; chebi:33384), C3H7NO3, charge 0, SMILES [NH3+][C@@H](CO)C(=O)[O-]

The same reaction in each source database:
- VMH PSSA120: CDP-1,2-didodecanoylglycerol + L-serine => h + CMP + phosphatidylserine (didodecanoyl, n-C12:0)
